hsa-miR-1250-5p
Homo sapiens, miRTarBase

Content: experimentally tested microRNA to target interactions; genes are those of the organism named

Repressed targets with strong evidence (2):
- MAPK1 (mitogen-activated protein kinase 1): Luciferase reporter assay, qRT-PCR, Western blotting (site uaccaaaAUAACACAGCACCGug); PMID 34044822
- WDR1 (WD repeat domain 1): Luciferase reporter assay, qRT-PCR, Western blotting (site aaAGUAAGUAUAAAGCACCGu); PMID 34044822

Weak evidence from CLASH, PMID 23622248 (5):
PNRC1, RAN, RPS2, RPS8, TMUB1

Weak evidence from HITS-CLIP, PMID 19536157 (1):
ATP1A1

Weak evidence from HITS-CLIP, PMID 23824327 (2):
SLC67A1-AS, TPGS1

Weak evidence from HITS-CLIP, PMID 24906430 (1):
ZNF790

Weak evidence from PAR-CLIP, PMID 22012620 (1):
DNAAF3

Weak evidence from PAR-CLIP, PMID 23592263 (1):
- ANKRD33B (ankyrin repeat domain 33B)

Weak evidence from PAR-CLIP, PMID 26701625 (4):
- GMEB2 (glucocorticoid modulatory element binding protein 2)
- POU3F3 (POU class 3 homeobox 3)
- GNB1L (G protein subunit beta 1 like)
- ELFN2 (extracellular leucine rich repeat and fibronectin type III domain containing 2)
